CPSF4 (cleavage and polyadenylation specific factor 4, 30kDa)
Signalling relations curated in SPIKE. Organism: Homo sapiens.

Member of: CPSF (complex)
Interacts with: MARK3 (IP) [PMID 16169070]; RRAGA (Y2H) [PMID 16189514]; FIP1L1 (IP) [PMID 16189514]; SLC12A9 (IP) [PMID 16189514]